Outer segment of rod photoreceptors
Organism: Homo sapiens
Source: UniProt tissue, tissue

Members (2):
- RPGR, RPGRIP1